RNF180
Organism: Homo sapiens
Identifier: Q86T96
Protein name: E3 ubiquitin-protein ligase RNF180

Regulation collected from pathway and interaction resources:
BIRC6+RPS27A complex activates RNF180 [SIGNOR; PMID 34199813]
BIRC6+UBA52 complex activates RNF180 [SIGNOR; PMID 34199813]
BIRC6+UBB complex activates RNF180 [SIGNOR; PMID 34199813]
BIRC6+UBC complex activates RNF180 [SIGNOR; PMID 34199813]
RPS27A+UBE2A complex activates RNF180 [SIGNOR; PMID 34199813]
RPS27A+UBE2B complex activates RNF180 [SIGNOR; PMID 34199813]
RPS27A+UBE2C complex activates RNF180 [SIGNOR; PMID 34199813]
RPS27A+UBE2D1 complex activates RNF180 [SIGNOR; PMID 34199813]
RPS27A+UBE2D2 complex activates RNF180 [SIGNOR; PMID 34199813]
RPS27A+UBE2D3 complex activates RNF180 [SIGNOR; PMID 34199813]
RPS27A+UBE2D4 complex activates RNF180 [SIGNOR; PMID 34199813]
RPS27A+UBE2E1 complex activates RNF180 [SIGNOR; PMID 34199813]
RPS27A+UBE2E2 complex activates RNF180 [SIGNOR; PMID 34199813]
RPS27A+UBE2E3 complex activates RNF180 [SIGNOR; PMID 34199813]
RPS27A+UBE2G1 complex activates RNF180 [SIGNOR; PMID 34199813]
RPS27A+UBE2G2 complex activates RNF180 [SIGNOR; PMID 34199813]
RPS27A+UBE2H complex activates RNF180 [SIGNOR; PMID 34199813]
RPS27A+UBE2I complex activates RNF180 [SIGNOR; PMID 34199813]
RPS27A+UBE2J1 complex activates RNF180 [SIGNOR; PMID 34199813]
RPS27A+UBE2J2 complex activates RNF180 [SIGNOR; PMID 34199813]
RPS27A+UBE2K complex activates RNF180 [SIGNOR; PMID 34199813]
RPS27A+UBE2L3 complex activates RNF180 [SIGNOR; PMID 34199813]
RPS27A+UBE2L5 complex activates RNF180 [SIGNOR; PMID 34199813]
RPS27A+UBE2L6 complex activates RNF180 [SIGNOR; PMID 34199813]
RPS27A+UBE2M complex activates RNF180 [SIGNOR; PMID 34199813]
RPS27A+UBE2N complex activates RNF180 [SIGNOR; PMID 34199813]
RPS27A+UBE2NL complex activates RNF180 [SIGNOR; PMID 34199813]
RPS27A+UBE2Q1 complex activates RNF180 [SIGNOR; PMID 34199813]
RPS27A+UBE2Q2 complex activates RNF180 [SIGNOR; PMID 34199813]
RPS27A+UBE2R2 complex activates RNF180 [SIGNOR; PMID 34199813]
RPS27A+UBE2S complex activates RNF180 [SIGNOR; PMID 34199813]
RPS27A+UBE2T complex activates RNF180 [SIGNOR; PMID 34199813]
RPS27A+UBE2U complex activates RNF180 [SIGNOR; PMID 34199813]
RPS27A+UBE2V1 complex activates RNF180 [SIGNOR; PMID 34199813]
RPS27A+UBE2V2 complex activates RNF180 [SIGNOR; PMID 34199813]
RPS27A+UBE2W complex activates RNF180 [SIGNOR; PMID 34199813]
RPS27A+UBE2Z complex activates RNF180 [SIGNOR; PMID 34199813]
UBA52+UBE2A complex activates RNF180 [SIGNOR; PMID 34199813]
UBA52+UBE2B complex activates RNF180 [SIGNOR; PMID 34199813]
UBA52+UBE2C complex activates RNF180 [SIGNOR; PMID 34199813]
UBA52+UBE2D1 complex activates RNF180 [SIGNOR; PMID 34199813]
UBA52+UBE2D2 complex activates RNF180 [SIGNOR; PMID 34199813]
UBA52+UBE2D3 complex activates RNF180 [SIGNOR; PMID 34199813]
UBA52+UBE2D4 complex activates RNF180 [SIGNOR; PMID 34199813]
UBA52+UBE2E1 complex activates RNF180 [SIGNOR; PMID 34199813]
UBA52+UBE2E2 complex activates RNF180 [SIGNOR; PMID 34199813]
UBA52+UBE2E3 complex activates RNF180 [SIGNOR; PMID 34199813]
UBA52+UBE2G1 complex activates RNF180 [SIGNOR; PMID 34199813]
UBA52+UBE2G2 complex activates RNF180 [SIGNOR; PMID 34199813]
UBA52+UBE2H complex activates RNF180 [SIGNOR; PMID 34199813]
UBA52+UBE2I complex activates RNF180 [SIGNOR; PMID 34199813]
UBA52+UBE2J1 complex activates RNF180 [SIGNOR; PMID 34199813]
UBA52+UBE2J2 complex activates RNF180 [SIGNOR; PMID 34199813]
UBA52+UBE2K complex activates RNF180 [SIGNOR; PMID 34199813]
UBA52+UBE2L3 complex activates RNF180 [SIGNOR; PMID 34199813]
UBA52+UBE2L5 complex activates RNF180 [SIGNOR; PMID 34199813]
UBA52+UBE2L6 complex activates RNF180 [SIGNOR; PMID 34199813]
UBA52+UBE2M complex activates RNF180 [SIGNOR; PMID 34199813]
UBA52+UBE2N complex activates RNF180 [SIGNOR; PMID 34199813]
UBA52+UBE2NL complex activates RNF180 [SIGNOR; PMID 34199813]
UBA52+UBE2Q1 complex activates RNF180 [SIGNOR; PMID 34199813]
UBA52+UBE2Q2 complex activates RNF180 [SIGNOR; PMID 34199813]
UBA52+UBE2R2 complex activates RNF180 [SIGNOR; PMID 34199813]
UBA52+UBE2S complex activates RNF180 [SIGNOR; PMID 34199813]
UBA52+UBE2T complex activates RNF180 [SIGNOR; PMID 34199813]
UBA52+UBE2U complex activates RNF180 [SIGNOR; PMID 34199813]
UBA52+UBE2V1 complex activates RNF180 [SIGNOR; PMID 34199813]
UBA52+UBE2V2 complex activates RNF180 [SIGNOR; PMID 34199813]
UBA52+UBE2W complex activates RNF180 [SIGNOR; PMID 34199813]
UBA52+UBE2Z complex activates RNF180 [SIGNOR; PMID 34199813]
UBB+UBE2A complex activates RNF180 [SIGNOR; PMID 34199813]
UBB+UBE2B complex activates RNF180 [SIGNOR; PMID 34199813]
UBB+UBE2C complex activates RNF180 [SIGNOR; PMID 34199813]
UBB+UBE2D1 complex activates RNF180 [SIGNOR; PMID 34199813]
UBB+UBE2D2 complex activates RNF180 [SIGNOR; PMID 34199813]
UBB+UBE2D3 complex activates RNF180 [SIGNOR; PMID 34199813]
UBB+UBE2D4 complex activates RNF180 [SIGNOR; PMID 34199813]
UBB+UBE2E1 complex activates RNF180 [SIGNOR; PMID 34199813]
UBB+UBE2E2 complex activates RNF180 [SIGNOR; PMID 34199813]
UBB+UBE2E3 complex activates RNF180 [SIGNOR; PMID 34199813]
UBB+UBE2G1 complex activates RNF180 [SIGNOR; PMID 34199813]
UBB+UBE2G2 complex activates RNF180 [SIGNOR; PMID 34199813]
UBB+UBE2H complex activates RNF180 [SIGNOR; PMID 34199813]
UBB+UBE2I complex activates RNF180 [SIGNOR; PMID 34199813]
UBB+UBE2J1 complex activates RNF180 [SIGNOR; PMID 34199813]
UBB+UBE2J2 complex activates RNF180 [SIGNOR; PMID 34199813]
UBB+UBE2K complex activates RNF180 [SIGNOR; PMID 34199813]
UBB+UBE2L3 complex activates RNF180 [SIGNOR; PMID 34199813]
UBB+UBE2L5 complex activates RNF180 [SIGNOR; PMID 34199813]
UBB+UBE2L6 complex activates RNF180 [SIGNOR; PMID 34199813]
UBB+UBE2M complex activates RNF180 [SIGNOR; PMID 34199813]
UBB+UBE2N complex activates RNF180 [SIGNOR; PMID 34199813]
UBB+UBE2NL complex activates RNF180 [SIGNOR; PMID 34199813]
UBB+UBE2Q1 complex activates RNF180 [SIGNOR; PMID 34199813]
UBB+UBE2Q2 complex activates RNF180 [SIGNOR; PMID 34199813]
UBB+UBE2R2 complex activates RNF180 [SIGNOR; PMID 34199813]
UBB+UBE2S complex activates RNF180 [SIGNOR; PMID 34199813]
UBB+UBE2T complex activates RNF180 [SIGNOR; PMID 34199813]
UBB+UBE2U complex activates RNF180 [SIGNOR; PMID 34199813]
UBB+UBE2V1 complex activates RNF180 [SIGNOR; PMID 34199813]
UBB+UBE2V2 complex activates RNF180 [SIGNOR; PMID 34199813]
UBB+UBE2W complex activates RNF180 [SIGNOR; PMID 34199813]
UBB+UBE2Z complex activates RNF180 [SIGNOR; PMID 34199813]
UBC+UBE2A complex activates RNF180 [SIGNOR; PMID 34199813]
UBC+UBE2B complex activates RNF180 [SIGNOR; PMID 34199813]
UBC+UBE2C complex activates RNF180 [SIGNOR; PMID 34199813]
UBC+UBE2D1 complex activates RNF180 [SIGNOR; PMID 34199813]
UBC+UBE2D2 complex activates RNF180 [SIGNOR; PMID 34199813]
UBC+UBE2D3 complex activates RNF180 [SIGNOR; PMID 34199813]
UBC+UBE2D4 complex activates RNF180 [SIGNOR; PMID 34199813]
UBC+UBE2E1 complex activates RNF180 [SIGNOR; PMID 34199813]
UBC+UBE2E2 complex activates RNF180 [SIGNOR; PMID 34199813]
UBC+UBE2E3 complex activates RNF180 [SIGNOR; PMID 34199813]
UBC+UBE2G1 complex activates RNF180 [SIGNOR; PMID 34199813]
UBC+UBE2G2 complex activates RNF180 [SIGNOR; PMID 34199813]
UBC+UBE2H complex activates RNF180 [SIGNOR; PMID 34199813]
UBC+UBE2I complex activates RNF180 [SIGNOR; PMID 34199813]
UBC+UBE2J1 complex activates RNF180 [SIGNOR; PMID 34199813]
UBC+UBE2J2 complex activates RNF180 [SIGNOR; PMID 34199813]
UBC+UBE2K complex activates RNF180 [SIGNOR; PMID 34199813]
UBC+UBE2L3 complex activates RNF180 [SIGNOR; PMID 34199813]
UBC+UBE2L5 complex activates RNF180 [SIGNOR; PMID 34199813]
UBC+UBE2L6 complex activates RNF180 [SIGNOR; PMID 34199813]
UBC+UBE2M complex activates RNF180 [SIGNOR; PMID 34199813]
UBC+UBE2N complex activates RNF180 [SIGNOR; PMID 34199813]
UBC+UBE2NL complex activates RNF180 [SIGNOR; PMID 34199813]
UBC+UBE2Q1 complex activates RNF180 [SIGNOR; PMID 34199813]
UBC+UBE2Q2 complex activates RNF180 [SIGNOR; PMID 34199813]
UBC+UBE2R2 complex activates RNF180 [SIGNOR; PMID 34199813]
UBC+UBE2S complex activates RNF180 [SIGNOR; PMID 34199813]
UBC+UBE2T complex activates RNF180 [SIGNOR; PMID 34199813]
UBC+UBE2U complex activates RNF180 [SIGNOR; PMID 34199813]
UBC+UBE2V1 complex activates RNF180 [SIGNOR; PMID 34199813]
UBC+UBE2V2 complex activates RNF180 [SIGNOR; PMID 34199813]
UBC+UBE2W complex activates RNF180 [SIGNOR; PMID 34199813]
UBC+UBE2Z complex activates RNF180 [SIGNOR; PMID 34199813]

Intercellular roles and location: intracellular, transmembrane, transmembrane predicted